SBML model, repository systemsomicslab/MSLipidMapper: Metabolism of lipids (part 7 of 11)

Organism: Schizosaccharomyces pombe 972h-
Annotated as: Reactome R-SPO-556833, GO:0006629

This event has been computationally inferred from an event that has been demonstrated in another species.The inference is based on the homology mapping from PANTHER. Briefly, reactions for which all involved PhysicalEntities (in input, output and catalyst) have a mapped orthologue/paralogue (for complexes at least 75% of components must have a mapping) are inferred to the other species. High level events are also inferred for these events to allow for easier navigation.More details and caveats of the event inference in Reactome. For details on PANTHER see also: http://www.pantherdb.org/about.jsp

69. PITPNM1,2,3 exchange PI for PA: PA [plasma membrane] [plasma membrane] + PI [endoplasmic reticulum membrane] [endoplasmic reticulum membrane] => PA [endoplasmic reticulum membrane] [endoplasmic reticulum membrane] + PI [plasma membrane] [plasma membrane]
   catalyst: Homologues of PITPNM3 [cytosol] [cytosol]
   Reactome R-SPO-8869241, GO:0008526
   This event has been computationally inferred from an event that has been demonstrated in another species.The inference is based on the homology mapping from PANTHER. Briefly, reactions for which all involved PhysicalEntities (in input, output and catalyst) have a mapped orthologue/paralogue (for complexes at least 75% of components must have a mapping) are inferred to the other species. High level events are also inferred for these events to allow for easier navigation.More details and caveats of the event inference in Reactome. For details on PANTHER see also: http://www.pantherdb.org/about.jsp
70. MTMR12 binds MTM1: MTM1 [cytosol] [cytosol] + MTMR12 [cytosol] [cytosol] => MTM1:MTMR12 [cytosol] [cytosol]
   catalyst: MTMR12 [cytosol] [cytosol]
   Reactome R-SPO-6809680, GO:0019211
   This event has been computationally inferred from an event that has been demonstrated in another species.The inference is based on the homology mapping from PANTHER. Briefly, reactions for which all involved PhysicalEntities (in input, output and catalyst) have a mapped orthologue/paralogue (for complexes at least 75% of components must have a mapping) are inferred to the other species. High level events are also inferred for these events to allow for easier navigation.More details and caveats of the event inference in Reactome. For details on PANTHER see also: http://www.pantherdb.org/about.jsp
71. 2-acyl LPI is acylated to PI by MBOAT7: acyl-CoA [cytosol] [cytosol] + 2-acyl LPI [endoplasmic reticulum membrane] [endoplasmic reticulum membrane] => CoA-SH [cytosol] [cytosol] + PI [endoplasmic reticulum membrane] [endoplasmic reticulum membrane]
   catalyst: ale1 [endoplasmic reticulum membrane] [endoplasmic reticulum membrane] (species_11070595)
   Reactome R-SPO-1482626, GO:0047144, EC 2.3.1.52
   This event has been computationally inferred from an event that has been demonstrated in another species.The inference is based on the homology mapping from PANTHER. Briefly, reactions for which all involved PhysicalEntities (in input, output and catalyst) have a mapped orthologue/paralogue (for complexes at least 75% of components must have a mapping) are inferred to the other species. High level events are also inferred for these events to allow for easier navigation.More details and caveats of the event inference in Reactome. For details on PANTHER see also: http://www.pantherdb.org/about.jsp
72. Squalene 2,3-epoxide cyclizes, forming lanosterol: SQOX [cytosol] [cytosol] => LAN [endoplasmic reticulum membrane] [endoplasmic reticulum membrane]
   catalyst: erg7 [endoplasmic reticulum membrane] [endoplasmic reticulum membrane]
   Reactome R-SPO-191366, GO:0000250, EC 5.4.99.7
   This event has been computationally inferred from an event that has been demonstrated in another species.The inference is based on the homology mapping from PANTHER. Briefly, reactions for which all involved PhysicalEntities (in input, output and catalyst) have a mapped orthologue/paralogue (for complexes at least 75% of components must have a mapping) are inferred to the other species. High level events are also inferred for these events to allow for easier navigation.More details and caveats of the event inference in Reactome. For details on PANTHER see also: http://www.pantherdb.org/about.jsp
73. 4-methyl,4-carboxycholesta-8(9),24-dien-3beta-ol is decarboxylated and oxidized to form 4-methylcholesta-8(9),24-dien-3-one: 4C4MZYMOL [endoplasmic reticulum membrane] [endoplasmic reticulum membrane] + NADP+ [cytosol] [cytosol] => H+ [cytosol] [cytosol] + dh4MZYMOL [endoplasmic reticulum membrane] [endoplasmic reticulum membrane] + NADPH [cytosol] [cytosol] + CO2 [cytosol] [cytosol]
   catalyst: NSDHL [endoplasmic reticulum membrane] [endoplasmic reticulum membrane]
   Reactome R-SPO-194642, GO:0000252, EC 1.1.1.170
   This event has been computationally inferred from an event that has been demonstrated in another species.The inference is based on the homology mapping from PANTHER. Briefly, reactions for which all involved PhysicalEntities (in input, output and catalyst) have a mapped orthologue/paralogue (for complexes at least 75% of components must have a mapping) are inferred to the other species. High level events are also inferred for these events to allow for easier navigation.More details and caveats of the event inference in Reactome. For details on PANTHER see also: http://www.pantherdb.org/about.jsp
74. PC is hydrolysed to 2-acyl LPC by PLA2[7]: PC [endoplasmic reticulum membrane] [endoplasmic reticulum membrane] + H2O [cytosol] [cytosol] => LCFA(-) [endoplasmic reticulum membrane] [endoplasmic reticulum membrane] + 2-acyl LPC [endoplasmic reticulum membrane] [endoplasmic reticulum membrane]
   catalyst: PLA2(8) [cytosol] [cytosol]
   Reactome R-SPO-1482862, GO:0008970, EC 3.1.1.32
   This event has been computationally inferred from an event that has been demonstrated in another species.The inference is based on the homology mapping from PANTHER. Briefly, reactions for which all involved PhysicalEntities (in input, output and catalyst) have a mapped orthologue/paralogue (for complexes at least 75% of components must have a mapping) are inferred to the other species. High level events are also inferred for these events to allow for easier navigation.More details and caveats of the event inference in Reactome. For details on PANTHER see also: http://www.pantherdb.org/about.jsp
75. PI4P is dephosphorylated to PI by SACM1L at the Golgi membrane: PI4P [Golgi membrane] [Golgi membrane] => PI [Golgi membrane] [Golgi membrane] + Pi [cytosol] [cytosol]
   catalyst: SACM1L [Golgi membrane] [Golgi membrane]
   Reactome R-SPO-1676133, GO:0034596
   This event has been computationally inferred from an event that has been demonstrated in another species.The inference is based on the homology mapping from PANTHER. Briefly, reactions for which all involved PhysicalEntities (in input, output and catalyst) have a mapped orthologue/paralogue (for complexes at least 75% of components must have a mapping) are inferred to the other species. High level events are also inferred for these events to allow for easier navigation.More details and caveats of the event inference in Reactome. For details on PANTHER see also: http://www.pantherdb.org/about.jsp
76. PNPLA6 hydrolyzes LysoPtdCho: H2O [cytosol] [cytosol] + LysoPtdCho [endoplasmic reticulum membrane] [endoplasmic reticulum membrane] => LCFA(-) [endoplasmic reticulum membrane] [endoplasmic reticulum membrane] + GPCho [cytosol] [cytosol]
   catalyst: PNPLA6 [endoplasmic reticulum membrane] [endoplasmic reticulum membrane]
   Reactome R-SPO-6814254, GO:0004622, EC 3.1.1.5
   This event has been computationally inferred from an event that has been demonstrated in another species.The inference is based on the homology mapping from PANTHER. Briefly, reactions for which all involved PhysicalEntities (in input, output and catalyst) have a mapped orthologue/paralogue (for complexes at least 75% of components must have a mapping) are inferred to the other species. High level events are also inferred for these events to allow for easier navigation.More details and caveats of the event inference in Reactome. For details on PANTHER see also: http://www.pantherdb.org/about.jsp
77. MVD decarboxylates MVA5PP to IPPP: ATP [cytosol] [cytosol] + MVA5PP [cytosol] [cytosol] => ADP [cytosol] [cytosol] + Pi [cytosol] [cytosol] + IPPP [cytosol] [cytosol]
   catalyst: MVD dimer [cytosol] [cytosol]
   Reactome R-SPO-191414, GO:0004163, EC 4.1.1.33
   This event has been computationally inferred from an event that has been demonstrated in another species.The inference is based on the homology mapping from PANTHER. Briefly, reactions for which all involved PhysicalEntities (in input, output and catalyst) have a mapped orthologue/paralogue (for complexes at least 75% of components must have a mapping) are inferred to the other species. High level events are also inferred for these events to allow for easier navigation.More details and caveats of the event inference in Reactome. For details on PANTHER see also: http://www.pantherdb.org/about.jsp
78. 4-cholesten-7alpha,12alpha,27-triol-3-one is reduced to 5beta-cholestan-7alpha,12alpha,27-triol-3-one: H+ [cytosol] [cytosol] + 4CHOL7a,12a,27TONE [endoplasmic reticulum membrane] [endoplasmic reticulum membrane] + NADPH [cytosol] [cytosol] => 5beta-cholestan-7alpha,12alpha,27-triol-3-one [cytosol] [cytosol] + NADP+ [cytosol] [cytosol]
   catalyst: Homologues of AKR1D1 [cytosol] [cytosol]
   Reactome R-SPO-193821, GO:0008106, EC 1.1.1.2
   This event has been computationally inferred from an event that has been demonstrated in another species.The inference is based on the homology mapping from PANTHER. Briefly, reactions for which all involved PhysicalEntities (in input, output and catalyst) have a mapped orthologue/paralogue (for complexes at least 75% of components must have a mapping) are inferred to the other species. High level events are also inferred for these events to allow for easier navigation.More details and caveats of the event inference in Reactome. For details on PANTHER see also: http://www.pantherdb.org/about.jsp
79. ACSL1,3,5,6 ligate CoA to PALM to form PALM-CoA: ATP [cytosol] [cytosol] + CoA-SH [cytosol] [cytosol] + PALM [cytosol] [cytosol] => PALM-CoA [cytosol] [cytosol] + AMP [cytosol] [cytosol] + PPi [cytosol] [cytosol] + H2O [cytosol] [cytosol]
   catalyst: Homologues of ACSL3 [endoplasmic reticulum membrane] [endoplasmic reticulum membrane]
   Reactome R-SPO-201035, GO:0004467, EC 6.2.1.3
   This event has been computationally inferred from an event that has been demonstrated in another species.The inference is based on the homology mapping from PANTHER. Briefly, reactions for which all involved PhysicalEntities (in input, output and catalyst) have a mapped orthologue/paralogue (for complexes at least 75% of components must have a mapping) are inferred to the other species. High level events are also inferred for these events to allow for easier navigation.More details and caveats of the event inference in Reactome. For details on PANTHER see also: http://www.pantherdb.org/about.jsp
80. PG and CDP-DAG are converted to CL by CRLS1: PG [mitochondrial inner membrane] [mitochondrial inner membrane] + CDP-DAG [mitochondrial inner membrane] [mitochondrial inner membrane] => cardiolipin [mitochondrial inner membrane] [mitochondrial inner membrane] + CMP [mitochondrial matrix] [mitochondrial matrix]
   catalyst: crd1 [mitochondrial inner membrane] [mitochondrial inner membrane]
   Reactome R-SPO-1483063, GO:0043337, EC 2.7.8.41
   This event has been computationally inferred from an event that has been demonstrated in another species.The inference is based on the homology mapping from PANTHER. Briefly, reactions for which all involved PhysicalEntities (in input, output and catalyst) have a mapped orthologue/paralogue (for complexes at least 75% of components must have a mapping) are inferred to the other species. High level events are also inferred for these events to allow for easier navigation.More details and caveats of the event inference in Reactome. For details on PANTHER see also: http://www.pantherdb.org/about.jsp
81. LTA4H:Zn2+ hydrolyses 4S(5)-epoxy-17(S)-HDHA to RvD3 or RvD4: 4S(5)-epoxy-17(S)-HDHA [cytosol] [cytosol] + H2O [cytosol] [cytosol] => RvD3, RvD4 [cytosol] [cytosol]
   catalyst: LTA4H:Zn2+ [cytosol] [cytosol]
   Reactome R-SPO-9020253, GO:0004301, EC 3.3.2.10
   This event has been computationally inferred from an event that has been demonstrated in another species.The inference is based on the homology mapping from PANTHER. Briefly, reactions for which all involved PhysicalEntities (in input, output and catalyst) have a mapped orthologue/paralogue (for complexes at least 75% of components must have a mapping) are inferred to the other species. High level events are also inferred for these events to allow for easier navigation.More details and caveats of the event inference in Reactome. For details on PANTHER see also: http://www.pantherdb.org/about.jsp
82. TECR,TECRL dehydrogenate TOD-CoA to ST-CoA: TOD-CoA [cytosol] [cytosol] + H+ [cytosol] [cytosol] + NADPH [cytosol] [cytosol] => ST-CoA [cytosol] [cytosol] + NADP+ [cytosol] [cytosol]
   catalyst: TECR,TECRL [endoplasmic reticulum membrane] [endoplasmic reticulum membrane]
   Reactome R-SPO-548831, GO:0017099, EC 1.3.8.9
   This event has been computationally inferred from an event that has been demonstrated in another species.The inference is based on the homology mapping from PANTHER. Briefly, reactions for which all involved PhysicalEntities (in input, output and catalyst) have a mapped orthologue/paralogue (for complexes at least 75% of components must have a mapping) are inferred to the other species. High level events are also inferred for these events to allow for easier navigation.More details and caveats of the event inference in Reactome. For details on PANTHER see also: http://www.pantherdb.org/about.jsp
83. 1-acyl LPA is acylated to PA by AGPAT (LPAAT): 1-acyl LPA [cytosol] [cytosol] + acyl-CoA [cytosol] [cytosol] => CoA-SH [cytosol] [cytosol] + PA [endoplasmic reticulum membrane] [endoplasmic reticulum membrane]
   catalyst: AGPAT [endoplasmic reticulum membrane] [endoplasmic reticulum membrane]
   Reactome R-SPO-75885, GO:0003841, EC 2.3.1.51
   This event has been computationally inferred from an event that has been demonstrated in another species.The inference is based on the homology mapping from PANTHER. Briefly, reactions for which all involved PhysicalEntities (in input, output and catalyst) have a mapped orthologue/paralogue (for complexes at least 75% of components must have a mapping) are inferred to the other species. High level events are also inferred for these events to allow for easier navigation.More details and caveats of the event inference in Reactome. For details on PANTHER see also: http://www.pantherdb.org/about.jsp
84. ABCC3 transports bile salts from cytosol to extracellular region: ATP [cytosol] [cytosol] + bile salts and acids [cytosol] [cytosol] => bile salts and acids [extracellular region] [extracellular region] + ADP [cytosol] [cytosol] + Pi [cytosol] [cytosol]
   catalyst: ABCC3 [plasma membrane] [plasma membrane]
   Reactome R-SPO-194153, GO:0015432
   This event has been computationally inferred from an event that has been demonstrated in another species.The inference is based on the homology mapping from PANTHER. Briefly, reactions for which all involved PhysicalEntities (in input, output and catalyst) have a mapped orthologue/paralogue (for complexes at least 75% of components must have a mapping) are inferred to the other species. High level events are also inferred for these events to allow for easier navigation.More details and caveats of the event inference in Reactome. For details on PANTHER see also: http://www.pantherdb.org/about.jsp
85. AWAT2 transfers PALM from PALM-CoA to atROL, forming atR-PALM: PALM-CoA [cytosol] [cytosol] + atROL [cytosol] [cytosol] => atR-PALM [cytosol] [cytosol] + CoA-SH [cytosol] [cytosol]
   catalyst: dga1 [endoplasmic reticulum membrane] [endoplasmic reticulum membrane] (species_11076647)
   Reactome R-SPO-8848585, GO:0050252, EC 2.3.1.76
   This event has been computationally inferred from an event that has been demonstrated in another species.The inference is based on the homology mapping from PANTHER. Briefly, reactions for which all involved PhysicalEntities (in input, output and catalyst) have a mapped orthologue/paralogue (for complexes at least 75% of components must have a mapping) are inferred to the other species. High level events are also inferred for these events to allow for easier navigation.More details and caveats of the event inference in Reactome. For details on PANTHER see also: http://www.pantherdb.org/about.jsp
86. 4-cholesten-7alpha,27-diol-3-one is reduced to 5beta-cholestan-7alpha,27-diol-3-one: 4CHOL7a,27DONE [endoplasmic reticulum membrane] [endoplasmic reticulum membrane] + H+ [cytosol] [cytosol] + NADPH [cytosol] [cytosol] => 5beta-cholestan-7alpha,27-diol-3-one [cytosol] [cytosol] + NADP+ [cytosol] [cytosol]
   catalyst: Homologues of AKR1D1 [cytosol] [cytosol]
   Reactome R-SPO-193824, GO:0008106, EC 1.1.1.2
   This event has been computationally inferred from an event that has been demonstrated in another species.The inference is based on the homology mapping from PANTHER. Briefly, reactions for which all involved PhysicalEntities (in input, output and catalyst) have a mapped orthologue/paralogue (for complexes at least 75% of components must have a mapping) are inferred to the other species. High level events are also inferred for these events to allow for easier navigation.More details and caveats of the event inference in Reactome. For details on PANTHER see also: http://www.pantherdb.org/about.jsp
87. PETA and CTP are condensed to CDP-ETA by PCY2: PETA [cytosol] [cytosol] + CTP [cytosol] [cytosol] => CDP-ETA [cytosol] [cytosol] + PPi [cytosol] [cytosol]
   catalyst: PCYT2 dimer [endoplasmic reticulum membrane] [endoplasmic reticulum membrane]
   Reactome R-SPO-1483190, GO:0004306, EC 2.7.7.14
   This event has been computationally inferred from an event that has been demonstrated in another species.The inference is based on the homology mapping from PANTHER. Briefly, reactions for which all involved PhysicalEntities (in input, output and catalyst) have a mapped orthologue/paralogue (for complexes at least 75% of components must have a mapping) are inferred to the other species. High level events are also inferred for these events to allow for easier navigation.More details and caveats of the event inference in Reactome. For details on PANTHER see also: http://www.pantherdb.org/about.jsp
88. 1-acyl LPE is acylated to PE by LPEAT: 1-acyl LPE [endoplasmic reticulum membrane] [endoplasmic reticulum membrane] + acyl-CoA [cytosol] [cytosol] => CoA-SH [cytosol] [cytosol] + PE [endoplasmic reticulum membrane] [endoplasmic reticulum membrane]
   catalyst: ale1 [endoplasmic reticulum membrane] [endoplasmic reticulum membrane] (species_11070676)
   Reactome R-SPO-1482667, GO:0003841, EC 2.3.1.51
   This event has been computationally inferred from an event that has been demonstrated in another species.The inference is based on the homology mapping from PANTHER. Briefly, reactions for which all involved PhysicalEntities (in input, output and catalyst) have a mapped orthologue/paralogue (for complexes at least 75% of components must have a mapping) are inferred to the other species. High level events are also inferred for these events to allow for easier navigation.More details and caveats of the event inference in Reactome. For details on PANTHER see also: http://www.pantherdb.org/about.jsp
89. HMGCS1 condenses Ac-CoA and ACA-CoA to form bHMG-CoA: ACA-CoA [cytosol] [cytosol] + Ac-CoA [cytosol] [cytosol] + H2O [cytosol] [cytosol] => CoA-SH [cytosol] [cytosol] + H+ [cytosol] [cytosol] + bHMG-CoA [cytosol] [cytosol]
   catalyst: HMGCS1 [cytosol] [cytosol]
   Reactome R-SPO-191323, GO:0004421, EC 2.3.3.10
   This event has been computationally inferred from an event that has been demonstrated in another species.The inference is based on the homology mapping from PANTHER. Briefly, reactions for which all involved PhysicalEntities (in input, output and catalyst) have a mapped orthologue/paralogue (for complexes at least 75% of components must have a mapping) are inferred to the other species. High level events are also inferred for these events to allow for easier navigation.More details and caveats of the event inference in Reactome. For details on PANTHER see also: http://www.pantherdb.org/about.jsp
90. PI(4,5)P2 is dephosphorylated to PI4P by OCRL/INPP5E at the Golgi membrane: H2O [cytosol] [cytosol] + PI(4,5)P2 [Golgi membrane] [Golgi membrane] => PI4P [Golgi membrane] [Golgi membrane] + Pi [cytosol] [cytosol]
   catalyst: OCRL [cytosol] [cytosol]
   Reactome R-SPO-1675824, GO:0004439, EC 3.1.3.36
   This event has been computationally inferred from an event that has been demonstrated in another species.The inference is based on the homology mapping from PANTHER. Briefly, reactions for which all involved PhysicalEntities (in input, output and catalyst) have a mapped orthologue/paralogue (for complexes at least 75% of components must have a mapping) are inferred to the other species. High level events are also inferred for these events to allow for easier navigation.More details and caveats of the event inference in Reactome. For details on PANTHER see also: http://www.pantherdb.org/about.jsp
91. Cytosolic ACOTs hydrolyse MCFA-CoA, LCFA-CoA: H2O [cytosol] [cytosol] + MCFA-CoA, LCFA-CoA [cytosol] [cytosol] => CoA-SH [cytosol] [cytosol] + MCFA, LCFA [cytosol] [cytosol] + H+ [cytosol] [cytosol]
   catalyst: ACOT13 tetramer [cytosol] [cytosol]
   Reactome R-SPO-5690043, GO:0006637, GO:0047617, EC 3.1.2.20
   This event has been computationally inferred from an event that has been demonstrated in another species.The inference is based on the homology mapping from PANTHER. Briefly, reactions for which all involved PhysicalEntities (in input, output and catalyst) have a mapped orthologue/paralogue (for complexes at least 75% of components must have a mapping) are inferred to the other species. High level events are also inferred for these events to allow for easier navigation.More details and caveats of the event inference in Reactome. For details on PANTHER see also: http://www.pantherdb.org/about.jsp
92. PI is phosphorylated to PI4P by PI4K2A/B at the plasma membrane: ATP [cytosol] [cytosol] + PI [plasma membrane] [plasma membrane] => ADP [cytosol] [cytosol] + PI4P [plasma membrane] [plasma membrane]
   catalyst: lsb6 [cytosol] [cytosol]
   Reactome R-SPO-1675780, GO:0004430, EC 2.7.1.67
   This event has been computationally inferred from an event that has been demonstrated in another species.The inference is based on the homology mapping from PANTHER. Briefly, reactions for which all involved PhysicalEntities (in input, output and catalyst) have a mapped orthologue/paralogue (for complexes at least 75% of components must have a mapping) are inferred to the other species. High level events are also inferred for these events to allow for easier navigation.More details and caveats of the event inference in Reactome. For details on PANTHER see also: http://www.pantherdb.org/about.jsp
93. 5beta-cholestan-7alpha-ol-3-one is reduced to 5beta-cholestan-3alpha, 7alpha-diol: H+ [cytosol] [cytosol] + 5beta-cholestan-7alpha-ol-3-one [cytosol] [cytosol] + NADPH [cytosol] [cytosol] => 5beta-cholestan-3alpha,7alpha-diol [cytosol] [cytosol] + NADP+ [cytosol] [cytosol]
   catalyst: Homologues of AKR1C4 [cytosol] [cytosol]
   Reactome R-SPO-192160, GO:0008106, EC 1.1.1.2
   This event has been computationally inferred from an event that has been demonstrated in another species.The inference is based on the homology mapping from PANTHER. Briefly, reactions for which all involved PhysicalEntities (in input, output and catalyst) have a mapped orthologue/paralogue (for complexes at least 75% of components must have a mapping) are inferred to the other species. High level events are also inferred for these events to allow for easier navigation.More details and caveats of the event inference in Reactome. For details on PANTHER see also: http://www.pantherdb.org/about.jsp
94. MLCL is acylated to CL by LCLAT1 (ER): acyl-CoA [cytosol] [cytosol] + MLCL [endoplasmic reticulum membrane] [endoplasmic reticulum membrane] => CL [endoplasmic reticulum membrane] [endoplasmic reticulum membrane] + CoA-SH [cytosol] [cytosol]
   catalyst: LCLAT1 [endoplasmic reticulum membrane] [endoplasmic reticulum membrane]
   Reactome R-SPO-1482861, GO:0016747, EC 2.3.1
   This event has been computationally inferred from an event that has been demonstrated in another species.The inference is based on the homology mapping from PANTHER. Briefly, reactions for which all involved PhysicalEntities (in input, output and catalyst) have a mapped orthologue/paralogue (for complexes at least 75% of components must have a mapping) are inferred to the other species. High level events are also inferred for these events to allow for easier navigation.More details and caveats of the event inference in Reactome. For details on PANTHER see also: http://www.pantherdb.org/about.jsp
95. 1-acyl LPS is acylated to PS by LPSAT: acyl-CoA [cytosol] [cytosol] + 1-acyl LPS [endoplasmic reticulum membrane] [endoplasmic reticulum membrane] => CoA-SH [cytosol] [cytosol] + PS [endoplasmic reticulum membrane] [endoplasmic reticulum membrane]
   catalyst: ale1 [endoplasmic reticulum membrane] [endoplasmic reticulum membrane] (species_11070541)
   Reactome R-SPO-1482636, GO:0003841, EC 2.3.1.51
   This event has been computationally inferred from an event that has been demonstrated in another species.The inference is based on the homology mapping from PANTHER. Briefly, reactions for which all involved PhysicalEntities (in input, output and catalyst) have a mapped orthologue/paralogue (for complexes at least 75% of components must have a mapping) are inferred to the other species. High level events are also inferred for these events to allow for easier navigation.More details and caveats of the event inference in Reactome. For details on PANTHER see also: http://www.pantherdb.org/about.jsp
96. 2-acyl LPG is acylated to PG by LPGAT: acyl-CoA [cytosol] [cytosol] + 2-acyl LPG [endoplasmic reticulum membrane] [endoplasmic reticulum membrane] => CoA-SH [cytosol] [cytosol] + PG [endoplasmic reticulum membrane] [endoplasmic reticulum membrane]
   catalyst: LPGAT1 [endoplasmic reticulum membrane] [endoplasmic reticulum membrane]
   Reactome R-SPO-1482635, GO:0047144, EC 2.3.1.52
   This event has been computationally inferred from an event that has been demonstrated in another species.The inference is based on the homology mapping from PANTHER. Briefly, reactions for which all involved PhysicalEntities (in input, output and catalyst) have a mapped orthologue/paralogue (for complexes at least 75% of components must have a mapping) are inferred to the other species. High level events are also inferred for these events to allow for easier navigation.More details and caveats of the event inference in Reactome. For details on PANTHER see also: http://www.pantherdb.org/about.jsp
97. 4-methylcholesta-8(9),24-dien-3beta-ol is oxidized to 4-carboxycholesta-8(9),24-dien-3beta-ol: 3 H+ [cytosol] [cytosol] + 3 O2 [cytosol] [cytosol] + 4MZYMOL [endoplasmic reticulum membrane] [endoplasmic reticulum membrane] + 3 NADPH [cytosol] [cytosol] => 4CZYMOL [endoplasmic reticulum membrane] [endoplasmic reticulum membrane] + 3 NADP+ [cytosol] [cytosol] + 4 H2O [cytosol] [cytosol]
   catalyst: erg25 [endoplasmic reticulum membrane] [endoplasmic reticulum membrane]
   Reactome R-SPO-194669, GO:0000254, EC 1.14.18.9
   This event has been computationally inferred from an event that has been demonstrated in another species.The inference is based on the homology mapping from PANTHER. Briefly, reactions for which all involved PhysicalEntities (in input, output and catalyst) have a mapped orthologue/paralogue (for complexes at least 75% of components must have a mapping) are inferred to the other species. High level events are also inferred for these events to allow for easier navigation.More details and caveats of the event inference in Reactome. For details on PANTHER see also: http://www.pantherdb.org/about.jsp
98. FDPS dimer transfers IPPP to DMAPP: IPPP [cytosol] [cytosol] + DMAPP [cytosol] [cytosol] => GPP [cytosol] [cytosol] + PPi [cytosol] [cytosol]
   catalyst: holo-FDPS dimer [cytosol] [cytosol]
   Reactome R-SPO-191322, GO:0004161, EC 2.5.1.1
   This event has been computationally inferred from an event that has been demonstrated in another species.The inference is based on the homology mapping from PANTHER. Briefly, reactions for which all involved PhysicalEntities (in input, output and catalyst) have a mapped orthologue/paralogue (for complexes at least 75% of components must have a mapping) are inferred to the other species. High level events are also inferred for these events to allow for easier navigation.More details and caveats of the event inference in Reactome. For details on PANTHER see also: http://www.pantherdb.org/about.jsp